Organism: Homo sapiens
EC: 3.6.4.13
Specific function: Putative RNA helicase involved in the second step of RNA splicing. May promote one or more conformational changes in the dynamic network of RNA-RNA interactions in the spliceosome. Appears to catalyze an ATP-dependent unwinding of U4/U6 RNA duplices.

Pathways
Spliceosome (map03040)

Associated metabolites
Adenosine triphosphate; Water; ADP; Phosphate

Gene Ontology
Biological process: cis assembly of pre-catalytic spliceosome
Cellular component: nucleoplasm; catalytic step 2 spliceosome; U5 snRNP
Molecular function: ATP binding; nucleic acid binding; ATP-dependent helicase activity

Protein: U5 small nuclear ribonucleoprotein 200 kDa helicase (gene SNRNP200, UniProt O75643, HMDBP11987, locus 2q11.2); also called Activating signal cointegrator 1 complex subunit 3-like 1, BRR2 homolog, U5 snRNP-specific 200 kDa protein, U5-200KD